Dync1i2 (dynein cytoplasmic 1 intermediate chain 2)
Mus musculus, PhosphoSitePlus regulatory sites

Protein type: Microtubule-binding; Motility/polarity/chemotaxis; Motor
UniProt: O88487

Modified sites with a known effect (1):
- S81 phosphorylation: PIVPPPMsPSSKSVS | process: cell motility, induced | note: regulates dynein function;  neuronal migration | PMID 32554528
